MIBiG BGC0001739: phosphonoacetic Acid

Organism: Streptomyces sp. NRRL F-525 (NCBI taxon 1463861)
Biosynthetic class: other
Locus: NZ_JNXE01000019.1, positions 94228-109122
Annotation: completeness unknown, quality questionable.

Compounds
phosphonoacetic Acid: C2H5O5P, 139.9875 Da; SMILES C(C(=O)O)P(=O)(O)O; bioactivity: antiviral at 0.12 µg/mL

Genes, in cluster order
OO69_RS26515 (WP_033283297.1; 485 aa, + strand): aldehyde dehydrogenase. predicted role: biosynthetic; domains Aldedh
OO69_RS26520 (WP_051801204.1; 390 aa, + strand): ATP-grasp domain-containing protein. predicted role: biosynthetic, additional
OO69_RS26525 (WP_033283298.1; 416 aa, + strand): ATP-grasp domain-containing protein. predicted role: biosynthetic, additional; domains ATP-grasp
OO69_RS26530 (WP_033283299.1; 425 aa, + strand): MFS transporter. predicted role: transport
OO69_RS26535 (WP_033283300.1; 416 aa, + strand): amidase. predicted role: biosynthetic, additional
OO69_RS26540 (WP_199811032.1; 310 aa, - strand): diiron oxygenase. predicted role: biosynthetic; domains AurF
OO69_RS26545 (WP_051801205.1; 240 aa, + strand): class I SAM-dependent methyltransferase. predicted role: biosynthetic, additional; EC 2.1.-.-
OO69_RS26550 (WP_063744463.1; 489 aa, - strand): aldehyde dehydrogenase family protein. predicted role: biosynthetic; domains Aldedh; EC 1.2.1.-
OO69_RS26555 (WP_051801207.1; 313 aa, - strand): isocitrate lyase/phosphoenolpyruvate mutase family protein. predicted role: biosynthetic; domains phosphonates-like, phosphonates, PEP_mutase
OO69_RS26560 (WP_033283302.1; 180 aa, - strand): thiamine pyrophosphate-dependent enzyme. predicted role: biosynthetic; domains TPP_enzyme_C
OO69_RS26565 (WP_063744464.1; 171 aa, - strand): thiamine pyrophosphate-binding protein. predicted role: biosynthetic; domains TPP_enzyme_N
OO69_RS49520 (WP_051801208.1; 237 aa, - strand): CDP-alcohol phosphatidyltransferase family protein
asnB (OO69_RS26575, WP_033283361.1; 645 aa, - strand): asparagine synthase (glutamine-hydrolyzing). predicted role: biosynthetic, additional; domains GATase_7, Asn_synthase; EC 6.3.5.4

References: PMID 28103011, doi:10.1111/j.1749-6632.1977.tb21966.x